Water Pollutants
Mus musculus, Comparative Toxicogenomics Database, MeSH D014873

Water Pollutants results in decreased expression of mRNA:
- Akt1, Aplp2, Arf4, Atf2, Braf, Cab39l, Cdc42, Ctnna2, Crk, Ctnnb1, Egfr, Eif4b, Errfi1, Gna12, Gng12, Hspa1b, Hspa8, Mapk1, Nck1, Nedd4, Pla2g12a, Ppp2cb, Pten, Ptprf, Rap1b, Skp1, Smad2, Txnip, Wnt9b (PMID 23591932)
- Gsk3b, Pck1 (PMID 29777831)

Water Pollutants results in increased expression of mRNA:
- Ccnd1, Fzd4, Hhex, Hras, Jund, Map2k3, Map3k12, Map3k3, Mef2c, Pla2g6, Ppm1a, Rps6ka2, Siah1a, Tcf7l2 (PMID 23591932)
- Acaca, Fasn, G6pc1, Insig2, Lpl (PMID 29777831)

Water Pollutants results in decreased expression of protein:
- Akt1, Ctnnb1, Smad2 (PMID 23591932)

Water Pollutants results in increased expression of protein:
- Ccnd1 (PMID 23591932)

Interactions in context:
- [[Industrial Waste results in increased abundance of Water Pollutants] which co-treated with naphthenic acid] results in decreased expression of CCL3 mRNA (PMID 21940034)
- Ozone inhibits the reaction [[[Industrial Waste results in increased abundance of Water Pollutants] which co-treated with naphthenic acid] results in decreased expression of CCL3 mRNA] (PMID 21940034)
- [[Industrial Waste results in increased abundance of Water Pollutants] which co-treated with naphthenic acid] results in decreased expression of CCL4 mRNA (PMID 21940034)
- Ozone inhibits the reaction [[[Industrial Waste results in increased abundance of Water Pollutants] which co-treated with naphthenic acid] results in decreased expression of CCL4 mRNA] (PMID 21940034)
- [[Industrial Waste results in increased abundance of Water Pollutants] which co-treated with naphthenic acid] results in decreased expression of CSF1 mRNA (PMID 21940034)
- Ozone inhibits the reaction [[[Industrial Waste results in increased abundance of Water Pollutants] which co-treated with naphthenic acid] results in decreased expression of CSF1 mRNA] (PMID 21940034)
- [[Industrial Waste results in increased abundance of Water Pollutants] which co-treated with naphthenic acid] inhibits the reaction [[Lipopolysaccharides co-treated with IFNG] results in increased expression of NOS1 mRNA] (PMID 21940034)
- [[Industrial Waste results in increased abundance of Water Pollutants] which co-treated with naphthenic acid] results in decreased expression of IFNG mRNA (PMID 21940034)
- Ozone inhibits the reaction [[[Industrial Waste results in increased abundance of Water Pollutants] which co-treated with naphthenic acid] inhibits the reaction [[Lipopolysaccharides co-treated with IFNG] results in increased expression of NOS1 mRNA]] (PMID 21940034)
- Ozone inhibits the reaction [[[Industrial Waste results in increased abundance of Water Pollutants] which co-treated with naphthenic acid] results in decreased expression of IFNG mRNA] (PMID 21940034)
- Ozone inhibits the reaction [[Water Pollutants co-treated with naphthenic acid co-treated with Lipopolysaccharides co-treated with IFNG] results in decreased expression of IL1 mRNA] (PMID 21940034)
- Ozone inhibits the reaction [[Water Pollutants co-treated with naphthenic acid co-treated with Lipopolysaccharides co-treated with IFNG] results in increased expression of IL12B mRNA] (PMID 21940034)
- Ozone inhibits the reaction [[Water Pollutants co-treated with naphthenic acid co-treated with Lipopolysaccharides co-treated with IFNG] results in increased expression of TNF mRNA] (PMID 21940034)
- [Water Pollutants co-treated with naphthenic acid co-treated with Lipopolysaccharides co-treated with IFNG] results in decreased expression of IL1 mRNA (PMID 21940034)
- [Water Pollutants co-treated with naphthenic acid co-treated with Lipopolysaccharides co-treated with IFNG] results in increased expression of IL12B mRNA (PMID 21940034)
- [Water Pollutants co-treated with naphthenic acid co-treated with Lipopolysaccharides co-treated with IFNG] results in increased expression of TNF mRNA (PMID 21940034)
- [[Industrial Waste results in increased abundance of Water Pollutants] which co-treated with naphthenic acid] results in decreased expression of IL1 mRNA (PMID 21940034)
- Ozone inhibits the reaction [[[Industrial Waste results in increased abundance of Water Pollutants] which co-treated with naphthenic acid] results in decreased expression of IL1 mRNA] (PMID 21940034)
- [[Industrial Waste results in increased abundance of Water Pollutants] which co-treated with naphthenic acid] results in decreased expression of IL12B mRNA (PMID 21940034)
- Ozone inhibits the reaction [[[Industrial Waste results in increased abundance of Water Pollutants] which co-treated with naphthenic acid] results in decreased expression of IL12B mRNA] (PMID 21940034)
- [[Industrial Waste results in increased abundance of Water Pollutants] which co-treated with naphthenic acid] results in decreased expression of IL6 mRNA (PMID 21940034)
- Ozone inhibits the reaction [[[Industrial Waste results in increased abundance of Water Pollutants] which co-treated with naphthenic acid] results in decreased expression of IL6 mRNA] (PMID 21940034)
- [[Industrial Waste results in increased abundance of Water Pollutants] which co-treated with naphthenic acid] results in decreased expression of P47PHOX mRNA (PMID 21940034)
- [[Industrial Waste results in increased abundance of Water Pollutants] which co-treated with naphthenic acid] results in decreased expression of P67PHOX mRNA (PMID 21940034)
- [[Industrial Waste results in increased abundance of Water Pollutants] which co-treated with naphthenic acid] results in decreased expression of TNF mRNA (PMID 21940034)
- [[Industrial Waste results in increased abundance of Water Pollutants] which co-treated with naphthenic acid] results in increased expression of TNF mRNA (PMID 21940034)
- Ozone inhibits the reaction [[[Industrial Waste results in increased abundance of Water Pollutants] which co-treated with naphthenic acid] results in decreased expression of TNF mRNA] (PMID 21940034)
- Ozone inhibits the reaction [[[Industrial Waste results in increased abundance of Water Pollutants] which co-treated with naphthenic acid] results in increased expression of TNF mRNA] (PMID 21940034)

Effects on cell and tissue processes:
- Water Pollutants results in increased cholesterol biosynthetic process, in Serum (PMID 29777831)
- Water Pollutants affects glucose homeostasis, in Serum (PMID 29777831)
- [[Industrial Waste results in increased abundance of Water Pollutants] which co-treated with naphthenic acid] promotes the reaction [[Lipopolysaccharides co-treated with IFNG] results in increased nitric oxide biosynthetic process], in Bone Marrow, Macrophages (PMID 21940034)
- Ozone inhibits the reaction [[[Industrial Waste results in increased abundance of Water Pollutants] which co-treated with naphthenic acid] promotes the reaction [[Lipopolysaccharides co-treated with IFNG] results in increased nitric oxide biosynthetic process]], in Bone Marrow, Macrophages (PMID 21940034)
- [[Industrial Waste results in increased abundance of Water Pollutants] which co-treated with naphthenic acid] results in decreased phagocytosis, in Bone Marrow, Macrophages (PMID 21940034)
- Ozone inhibits the reaction [[[Industrial Waste results in increased abundance of Water Pollutants] which co-treated with naphthenic acid] results in decreased phagocytosis], in Bone Marrow, Macrophages (PMID 21940034)
- Ozone inhibits the reaction [[[Industrial Waste results in increased abundance of Water Pollutants] which co-treated with naphthenic acid] promotes the reaction [[Lipopolysaccharides co-treated with IFNG] results in increased reactive oxygen species biosynthetic process]], in Bone Marrow, Macrophages (PMID 21940034)
- Water Pollutants results in increased triglyceride biosynthetic process, in Serum (PMID 29777831)
